DCAF12L2 (Homo sapiens): relations recorded in Comparative Toxicogenomics Database
This database curates links between chemicals and genes. Its gene-to-gene pairs are inferred by rule, often only because both genes are linked to the same chemical, so the cited papers may not show a direct effect.

DCAF12L2 has its expression controlled by NOG [PMID 27188386].
DCAF12L2 is affected by N(alpha)-methyl-L-tryptophan [PMID 31054353]; S-(1,2-dichlorovinyl)-L-cysteine [PMID 35811015]; aflatoxin B1 [PMID 27153756]; benzo[a]pyrene [PMID 27901495]; butanal [PMID 26079696]; dorsomorphin [PMID 27188386]; lipopolysaccharide [PMID 35811015]; mercury dichloride [PMID 27188386]; methotrexate [PMID 24449571]; panobinostat [PMID 26272509, 27188386]; valproic acid [PMID 23179753, 28001369, 29154799].